Bifunctional enzyme IspD/IspF (gene ISPDF, UniProt B9KEX3, HMDBP12246)

Organism: Campylobacter lari RM2100
EC: 2.7.7.60, 4.6.1.12
Specific function: Bifunctional enzyme that catalyzes the formation of 4-diphosphocytidyl-2-C-methyl-D-erythritol from CTP and 2-C-methyl-D-erythritol 4-phosphate (MEP) (IspD), and catalyzes the conversion of 4-diphosphocytidyl-2-C-methyl-D-erythritol 2-phosphate (CDP-ME2P) to 2-C-methyl-D-erythritol 2,4-cyclodiphosphate (ME-CPP) with a corresponding release of cytidine 5-monophosphate (CMP) (IspF).
Domains: IspD (PF01128), YgbB (PF02542)

Pathways
Biosynthesis of secondary metabolites (map01110); isopentenyl diphosphate biosynthesis via DXP pathway; Terpenoid backbone biosynthesis (map00900)

Associated metabolites
2-C-Methyl-D-erythritol

Gene Ontology
Biological process: terpenoid biosynthetic process; isopentenyl diphosphate biosynthetic process, methylerythritol 4-phosphate pathway
Molecular function: metal ion binding; 2-C-methyl-D-erythritol 4-phosphate cytidylyltransferase activity; 2-C-methyl-D-erythritol 2,4-cyclodiphosphate synthase activity

References
PMID 18713059